NRG1
Organism: Homo sapiens

Complexes listed under this subunit:
- NRG1 x6, ERBB4 x6 [PDB; PDB:8u4i, PDB:3u7u]